Compound: Metanilic acid
KEGG compound C06334
Also called: 3-Aminobenzenesulfonate; 3-Aminobenzenesulfonic acid; m-Aminobenzenesulfonic acid

Properties:
  Formula: C6H7NO3S
  Exact mass: 173.0147
  Mol weight: 173.19

Cross-references:
  CAS: 121-47-1
  PubChem: 8570
  NIKKAJI: J2.487B
